C1QBP: innate immunity interactions
Curated in InnateDB. Organism: Homo sapiens.

- ADRB2 physically associates with C1QBP (physical association). affinity chromatography technology, epithelial cell, embryonic kidney cell line, PMID 23798571